Pathway figure: Mechanistic association of insulin signaling with mitochondrial function in normal and diabetic brain
Paper: Diabetes and Cognitive Impairment. Lindsay A. Zilliox, et al. Curr Diab Rep. ;16(9):87-87. PMC5528145, F2
Candidate Homo sapiens genes, from OCR of the figure and alias matching: BDNF, SIRT1, GSK3B, GSK3A
Candidate Mus musculus genes, from OCR of the figure and alias matching: Bdnf, Sirt1, Gsk3b, Gsk3a

Caption: Mechanistic association of insulin signaling with mitochondrial function in normal and diabetic brain. Schematic outline of neuronal insulin signaling in the normal brain (a) and in the diabetic brain (b). In physiological conditions, insulin binding to its receptor at the synapse triggers phosphorylation of IRSs, PI3K activation, Akt phosphorylation, inhibits the transcriptional factor FOXO1, and promotes the AMPK-SIRT1-PGC-1α mediated Mt metabolic pathway. In the diabetic brain, insulin resistance and impaired insulin signaling reduces signaling in these pathways and decreases the stability of Mt electron transport proteins thereby increasing oxidative stress. Insulin resistance impairs the electron transport chain, reducing ATP and NAD+ generation, and inhibits activation of the NAD+-dependent deacetylase SIRT1. Inactivation of SIRT1 further reduces Mt function and repair. As in , the reduction in brain insulin signaling also increases GSK-3b activity that increases abnormal tau phosphorylation
